A human network variation map (an asterisk marks a variant)

Members
* cGAS-STING signaling pathway (N00395): DNA -> CGAS -> cGAMP -> STING1 -> TBK1 -> IRF3 => (IFNA,IFNB)
* HSV UL41 to cGAS-STING signaling pathway (N00569): UL41 -| CGAS
* HSV ICP0 to cGAS-STING signaling pathway (N00570): ICP0 -| STING1
* HCMV UL82 to cGAS-STING signaling pathway (N00396): UL82 -| STING1
* Shigella IpaJ to cGAS-STING signaling pathway (N00946): IpaJ -| ARF1 -> TMEM173
* Shigella Ipa4.5 to cGAS-STING signaling pathway (N00947): Ipa4.5 -| TBK1
* HIV Vpu/Vif/Vpr to cGAS-STING signaling pathway (N00440): (Vpu,Vif,Vpr) -| IRF3

The map described above: CGAS-STING signaling (viruses and bacteria)
KEGG network variation map nt06134, Homo sapiens
Category:
